ZFYVE16 (zinc finger, FYVE domain containing 16)
Signalling relations curated in SPIKE. Organism: Homo sapiens.

Member of: ZFYVE9/16 (family)
Interacts with: PPP1CA (IP) [PMID 15231748, 16189514]; RNF11 (IP) [PMID 15231748, 16189514]; EEA1 [PMID 14613930]